Type: synthetic organic

Targets:
1. cyclin dependent kinase 1 [CDK1] (inhibitor, inhibition; pIC50 7.5; human; PMID 10998059)
2. glycogen synthase kinase 3 beta [GSK3B] (inhibitor, inhibition; pIC50 8.4; human; PMID 10998059)

Ligand: alsterpaullone